EC 2.3.2.30: L-ornithine Nalpha-acyltransferase (BRENDA)
Reaction: L-ornithine + a (3R)-3-hydroxyacyl-[acyl-carrier protein] = a lyso-ornithine lipid + a holo-[acyl-carrier protein]
Class: Transferases > Acyltransferases > Aminoacyltransferases
Synonyms: L-ornithine Nalpha-acyltransferase, olsB
MetaCyc pathways: ornithine lipid biosynthesis

Protein in Sinorhizobium meliloti: studied in [Gao 2004]
Natural substrates and products in Sinorhizobium meliloti: L-ornithine + a (3R)-3-hydroxyacyl-[acyl-carrier protein] -> a lyso-ornithine lipid + a holo-[acyl-carrier protein] [Gao 2004]
Substrates and products in Sinorhizobium meliloti: L-ornithine + (3R)-3-hydroxyacyl-[palmitoyl-carrier protein] -> a lyso-ornithine lipid + holo-[palmitoyl-carrier protein] [Gao 2004]
Function in Sinorhizobium meliloti: metabolism (the enzyme is is required for the first step of ornithine-containing lipid biosynthesis. Enzyme overexpression in Escherichia coli is sufficient to cause the in vivo formation of lyso-ornithine lipid in this organism and is the cause for a (3R)-3-hydroxyacyl-[acyl-carrier protein]-dependent acyltransferase activity forming lyso-ornithine lipid from ornithine) [Gao 2004]
Cloning in Sinorhizobium meliloti: expressed in Escherichia coli BL21(DE3) cells and in an olsA-deficient mutant of Sinorhizobium meliloti [Gao 2004]
Names used in Sinorhizobium meliloti: L-ornithine Nalpha-acyltransferase [Gao 2004]; olsB [Gao 2004]

Protein in Agrobacterium tumefaciens: studied in [Vences-Guzman 2013]
Natural substrates and products in Agrobacterium tumefaciens: L-ornithine + a (3R)-3-hydroxyacyl-[acyl-carrier protein] -> a lyso-ornithine lipid + a holo-[acyl-carrier protein] [Vences-Guzman 2013]
Function in Agrobacterium tumefaciens: malfunction (the lack of agrobacterial ornithine lipids as result of enzyme deficiency promotes earlier tumour formation on the plant host) [Vences-Guzman 2013]
Names used in Agrobacterium tumefaciens: olsB [Vences-Guzman 2013]

Protein in Brucella abortus: studied in [Palacios-Chaves 2011]
Natural substrates and products in Brucella abortus: L-ornithine + a (3R)-3-hydroxyacyl-[acyl-carrier protein] -> a lyso-ornithine lipid + a holo-[acyl-carrier protein] [Palacios-Chaves 2011]
Names used in Brucella abortus: olsB [Palacios-Chaves 2011]

References:
[Vences-Guzman 2013] Vences-Guzman, M.A.; Guan, Z.; Bermudez-Barrientos, J.R.; Geiger, O.; Sohlenkamp, C. Agrobacteria lacking ornithine lipids induce more rapid tumour formation (2013), Environ. Microbiol., 15, 895-906 .
[Gao 2004] Gao, J.L.; Weissenmayer, B.; Taylor, A.M.; Thomas-Oates, J.; Lopez-Lara, I.M.; Geiger, O. Identification of a gene required for the formation of lyso-ornithine lipid, an intermediate in the biosynthesis of ornithine-containing lipids (2004), Mol. Microbiol., 53, 1757-1770 .
[Palacios-Chaves 2011] Palacios-Chaves, L.; Conde-Alvarez, R.; Gil-Ramirez, Y.; Zuniga-Ripa, A.; Barquero-Calvo, E.; Chacon-Diaz, C.; Chaves-Olarte, E.; Arce-Gorvel, V.; Gorvel, J.P.; Moreno, E.; de Miguel, M.J.; Grillo, M.J.; Moriyon, I.; Iriarte, M. Brucella abortus ornithine lipids are dispensable outer membrane components devoid of a marked pathogen-associated molecular pattern (2011), PLoS ONE, 6, e16030 .